Folate biosynthesis - Homo sapiens (human)
KEGG pathway hsa00790
Organism: Homo sapiens (human) (Eukaryotes > Animals > Mammals > Primates)
Class: Metabolism > Metabolism of cofactors and vitamins

Tetrahydrobiopterin biosynthesis, GTP => BH4 (module M00842, complete in this genome):
1. GTP => Formamidopyrimidine nucleoside triphosphate. GTP + H2O <=> Formamidopyrimidine nucleoside triphosphate (R00428, EC 3.5.4.16). Catalysed by GTP cyclohydrolase IA: GCH1 (2643).
2. Formamidopyrimidine nucleoside triphosphate => 2,5-Diaminopyrimidine nucleoside triphosphate. Formamidopyrimidine nucleoside triphosphate + H2O <=> 2,5-Diaminopyrimidine nucleoside triphosphate + Formate (R05046, EC 3.5.4.16). Catalysed by GTP cyclohydrolase IA: GCH1.
3. 2,5-Diaminopyrimidine nucleoside triphosphate <=> 2,5-Diamino-6-(5'-triphosphoryl-3',4'-trihydroxy-2'-oxopentyl)-amino-4-oxopyrimidine (R05048, EC 3.5.4.16). Catalysed by GTP cyclohydrolase IA: GCH1.
4. 2,5-Diamino-6-(5'-triphosphoryl-3',4'-trihydroxy-2'-oxopentyl)-amino-4-oxopyrimidine => 7,8-Dihydroneopterin 3'-triphosphate. 7,8-Dihydroneopterin 3'-triphosphate + H2O <=> 2,5-Diamino-6-(5'-triphosphoryl-3',4'-trihydroxy-2'-oxopentyl)-amino-4-oxopyrimidine (R04639, EC 3.5.4.16). Catalysed by GTP cyclohydrolase IA: GCH1.
5. 7,8-Dihydroneopterin 3'-triphosphate => 6-Pyruvoyltetrahydropterin. 7,8-Dihydroneopterin 3'-triphosphate <=> 6-Pyruvoyltetrahydropterin + Triphosphate (R04286, EC 4.2.3.12). Catalysed by 6-pyruvoyltetrahydropterin/6-carboxytetrahydropterin synthase: PTS (5805).
6. 6-Pyruvoyltetrahydropterin => Tetrahydrobiopterin. Tetrahydrobiopterin + 2 NADP+ <=> 6-Pyruvoyltetrahydropterin + 2 NADPH + 2 H+ (R08208, EC 1.1.1.153). Catalysed by sepiapterin reductase: SPR (6697).

Molybdenum cofactor biosynthesis, GTP => molybdenum cofactor (module M00880, complete in this genome):
1. GTP => (8S)-3',8-Cyclo-7,8-dihydroguanosine 5'-triphosphate. GTP + S-Adenosyl-L-methionine + Reduced acceptor <=> (8S)-3',8-Cyclo-7,8-dihydroguanosine 5'-triphosphate + 5'-Deoxyadenosine + L-Methionine + Acceptor (R09394, EC 4.1.99.22). Catalysed by GTP 3',8-cyclase: MOCS1 (4337).
2. (8S)-3',8-Cyclo-7,8-dihydroguanosine 5'-triphosphate => Precursor Z. (8S)-3',8-Cyclo-7,8-dihydroguanosine 5'-triphosphate + H2O <=> Precursor Z + Diphosphate (R11372, EC 4.6.1.17). Catalysed by GTP 3',8-cyclase / cyclic pyranopterin monophosphate synthase: MOCS1.
3. Precursor Z => Molybdopterin. Precursor Z + 2 Thiocarboxy-[sulfur-carrier protein] <=> Molybdopterin + 2 Sulfur-carrier protein (R09395, EC 2.8.1.12). Catalysed by molybdopterin synthase catalytic subunit: MOCS2 (4338).
4. Molybdopterin => Adenylated molybdopterin. ATP + Molybdopterin <=> Diphosphate + Adenylated molybdopterin (R09726, EC 2.7.7.75). Catalysed by gephyrin: GPHN (10243).
5. Adenylated molybdopterin => Molybdoenzyme molybdenum cofactor. Adenylated molybdopterin + Molybdate <=> Molybdoenzyme molybdenum cofactor + AMP + H2O (R09735, EC 2.10.1.1). Catalysed by gephyrin: GPHN.

Tetrahydrofolate biosynthesis, GTP => THF (module M00126, partly present):
1. GTP => Formamidopyrimidine nucleoside triphosphate. Reaction R00428 (GCH1), as in step 1 of module M00842.
2. Formamidopyrimidine nucleoside triphosphate => 2,5-Diaminopyrimidine nucleoside triphosphate. Reaction R05046 (GCH1), as in step 2 of module M00842.
3. 2,5-Diaminopyrimidine nucleoside triphosphate => 2,5-Diamino-6-(5'-triphosphoryl-3',4'-trihydroxy-2'-oxopentyl)-amino-4-oxopyrimidine. Reaction R05048 (GCH1), as in step 3 of module M00842.
4. 2,5-Diamino-6-(5'-triphosphoryl-3',4'-trihydroxy-2'-oxopentyl)-amino-4-oxopyrimidine => 7,8-Dihydroneopterin 3'-triphosphate. Reaction R04639 (GCH1), as in step 4 of module M00842.
5. 7,8-Dihydroneopterin 3'-triphosphate => Dihydroneopterin phosphate. Reaction R04638. No gene is listed for this step.
6. Dihydroneopterin phosphate => 7,8-Dihydroneopterin. Reaction R04621. No gene is listed for this step.
* Alternative to steps 5-6: 7,8-Dihydroneopterin 3'-triphosphate => 7,8-Dihydroneopterin. 7,8-Dihydroneopterin 3'-triphosphate + 3 H2O <=> 7,8-Dihydroneopterin + 3 Orthophosphate (R04620, EC 3.1.3.1). Catalysed by alkaline phosphatase: ALPI (248), ALPL (249), ALPP (250), ALPG (251).
7. 7,8-Dihydroneopterin => 6-(Hydroxymethyl)-7,8-dihydropterin. Reaction R03504. No gene is listed for this step.
8. 6-(Hydroxymethyl)-7,8-dihydropterin => 6-Hydroxymethyl-7,8-dihydropterin diphosphate. Reaction R03503. No gene is listed for this step.
9. From the product of step 7: 6-(Hydroxymethyl)-7,8-dihydropterin => Dihydropteroate. Reaction R03066. No gene is listed for this step.
10. From the product of step 8: 6-Hydroxymethyl-7,8-dihydropterin diphosphate => Dihydropteroate. Reaction R03067. No gene is listed for this step.
11. Dihydropteroate => Dihydrofolate. ATP + Dihydropteroate + L-Glutamate <=> ADP + Orthophosphate + Dihydrofolate (R02237, EC 6.3.2.17). Catalysed by folylpolyglutamate synthase: FPGS (2356).
12. Dihydrofolate <=> Tetrahydrofolate. Tetrahydrofolate + NAD+ <=> Dihydrofolate + NADH + H+ (R00936, EC 1.5.1.3). Catalysed by dihydrofolate reductase: DHFR (1719), DHFR2 (200895). Alternatively: Tetrahydrofolate + NADP+ <=> Dihydrofolate + NADPH + H+ (R00939, EC 1.5.1.3). Catalysed by dihydrofolate reductase: DHFR, DHFR2.

Further reactions:
* 7,8-Dihydroneopterin 3'-triphosphate => 6-Carboxy-5,6,7,8-tetrahydropterin. 7,8-Dihydroneopterin 3'-triphosphate + H2O <=> 6-Carboxy-5,6,7,8-tetrahydropterin + Acetaldehyde + Triphosphate (R09959, EC 4.1.2.50). Catalysed by 6-pyruvoyltetrahydropterin/6-carboxytetrahydropterin synthase: PTS.
* Dihydrofolate <=> Folate. Dihydrofolate + NAD+ <=> Folate + NADH + H+ (R02235, EC 1.5.1.3). Catalysed by dihydrofolate reductase: DHFR, DHFR2.
* Folate => Tetrahydrofolate. Tetrahydrofolate + 2 NAD+ <=> Folate + 2 NADH + 2 H+ (R00937, EC 1.5.1.3). Catalysed by dihydrofolate reductase: DHFR, DHFR2.
* Tetrahydrofolate <=> THF-L-glutamate. ATP + Tetrahydrofolate + L-Glutamate <=> ADP + Orthophosphate + THF-L-glutamate (R00942, EC 6.3.2.17). Catalysed by folylpolyglutamate synthase: FPGS.
* Folate => Tetrahydrofolate. Tetrahydrofolate + 2 NADP+ <=> Folate + 2 NADPH + 2 H+ (R00940, EC 1.5.1.3). Catalysed by dihydrofolate reductase: DHFR, DHFR2.
* Dihydrofolate <=> Folate. Dihydrofolate + NADP+ <=> Folate + NADPH + H+ (R02236, EC 1.5.1.3). Catalysed by dihydrofolate reductase: DHFR, DHFR2.
* 6-Pyruvoyltetrahydropterin => 6-Lactoyl-5,6,7,8-tetrahydropterin. 6-Lactoyl-5,6,7,8-tetrahydropterin + NADP+ <=> 6-Pyruvoyltetrahydropterin + NADPH + H+ (R04285, EC 1.1.1.184, 1.1.1.21). Catalysed by aldehyde reductase: AKR1B1 (231), AKR1B15 (441282), AKR1B10 (57016); carbonyl reductase 1: CBR1 (873).
* 6-Lactoyl-5,6,7,8-tetrahydropterin => Tetrahydrobiopterin. Tetrahydrobiopterin + NADP+ <=> 6-Lactoyl-5,6,7,8-tetrahydropterin + NADPH + H+ (R01813, EC 1.1.1.153). Catalysed by sepiapterin reductase: SPR.
* Tetrahydrobiopterin => 4a-Hydroxytetrahydrobiopterin. L-Phenylalanine + Tetrahydrobiopterin + Oxygen <=> L-Tyrosine + 4a-Hydroxytetrahydrobiopterin (R07211, EC 1.14.16.1). Catalysed by phenylalanine-4-hydroxylase: PAH (5053).
* 4a-Hydroxytetrahydrobiopterin => Dihydrobiopterin. 4a-Hydroxytetrahydrobiopterin <=> Dihydrobiopterin + H2O (R04734, EC 4.2.1.96). Catalysed by 4a-hydroxytetrahydrobiopterin dehydratase: PCBD1 (5092), PCBD2 (84105).
* Dihydrobiopterin <=> Tetrahydrobiopterin. Dihydrobiopterin + NADH + H+ <=> Tetrahydrobiopterin + NAD+ (R01793, EC 1.5.1.34). Catalysed by dihydropteridine reductase: QDPR (5860).
* Tetrahydrobiopterin => 4a-Hydroxytetrahydrobiopterin. L-Tyrosine + Tetrahydrobiopterin + Oxygen <=> 3,4-Dihydroxy-L-phenylalanine + 4a-Hydroxytetrahydrobiopterin (R07212, EC 1.14.16.2). Catalysed by tyrosine 3-monooxygenase: TH (7054).
* Tetrahydrobiopterin => 4a-Hydroxytetrahydrobiopterin. L-Tryptophan + Tetrahydrobiopterin + Oxygen <=> 5-Hydroxy-L-tryptophan + 4a-Hydroxytetrahydrobiopterin (R07213, EC 1.14.16.4). Catalysed by tryptophan 5-monooxygenase: TPH2 (121278), TPH1 (7166).
* Dihydrobiopterin <=> Tetrahydrobiopterin. Dihydrobiopterin + NADPH + H+ <=> Tetrahydrobiopterin + NADP+ (R01794, EC 1.5.1.34). Catalysed by dihydropteridine reductase: QDPR.
* 7,8-Dihydrobiopterin => Tetrahydrobiopterin. Tetrahydrobiopterin + NADP+ <=> 7,8-Dihydrobiopterin + NADPH + H+ (R11765, EC 1.5.1.3). Catalysed by dihydrofolate reductase: DHFR, DHFR2.
* Sepiapterin => 7,8-Dihydrobiopterin. 7,8-Dihydrobiopterin + NADP+ <=> Sepiapterin + NADPH + H+ (R02975, EC 1.1.1.153, 1.1.1.184). Catalysed by sepiapterin reductase: SPR; carbonyl reductase 1: CBR1.
* 6-Pyruvoyltetrahydropterin => 6-(1'-Hydroxy-2'-oxopropyl)-tetrahydropterin. 6-(1'-Hydroxy-2'-oxopropyl)-tetrahydropterin + NADP+ <=> 6-Pyruvoyltetrahydropterin + NADPH + H+ (R11763, EC 1.1.1.153, 1.1.1.213). Catalysed by sepiapterin reductase: SPR; aldo-keto reductase family 1 member C3: AKR1C8 (340811), AKR1C3 (8644).
* 6-(1'-Hydroxy-2'-oxopropyl)-tetrahydropterin => Tetrahydrobiopterin. Tetrahydrobiopterin + NADP+ <=> 6-(1'-Hydroxy-2'-oxopropyl)-tetrahydropterin + NADPH + H+ (R11764, EC 1.1.1.21). Catalysed by aldehyde reductase: AKR1B1, AKR1B15, AKR1B10.
* Molybdoenzyme molybdenum cofactor => Thio-molybdenum cofactor. Molybdoenzyme molybdenum cofactor + L-Cysteine + Reduced acceptor + H+ <=> Thio-molybdenum cofactor + L-Alanine + H2O + Acceptor (R11583, EC 2.8.1.9). Catalysed by molybdenum cofactor sulfurtransferase: MOCOS (55034).
* THF-polyglutamate <=> THF-polyglutamate. ATP + THF-polyglutamate(n) + L-Glutamate <=> ADP + Orthophosphate + THF-polyglutamate(n+1) (R04241, EC 6.3.2.17). Catalysed by folylpolyglutamate synthase: FPGS.
* THF-polyglutamate => Tetrahydrofolate. THF-polyglutamate + (n-1) H2O <=> Tetrahydrofolate + (n-1) L-Glutamate (R04242, EC 3.4.19.9). Catalysed by gamma-glutamyl hydrolase: GGH (8836).

Compounds on the reference map, across all species:
GTP; Tetrahydrofolate; 5-Phospho-alpha-D-ribose 1-diphosphate; 4-Hydroxybenzoate; Chorismate; Glycolaldehyde; Dihydrobiopterin; Tetrahydrobiopterin; Dihydrofolate; Folate; 4-Aminobenzoate; Sepiapterin; Dihydropteroate; 5,6,7,8-Tetrahydromethanopterin; 6-(Hydroxymethyl)-7,8-dihydropterin; 2,5-Diamino-6-(5-phospho-D-ribosylamino)pyrimidin-4(3H)-one; Pyrimidodiazepine; 7,8-Dihydrobiopterin; THF-polyglutamate; 6-Pyruvoyltetrahydropterin; 6-Lactoyl-5,6,7,8-tetrahydropterin; 6-Hydroxymethyl-7,8-dihydropterin diphosphate; 7,8-Dihydroneopterin; 7,8-Dihydroneopterin 3'-triphosphate; Formamidopyrimidine nucleoside triphosphate; 2,5-Diaminopyrimidine nucleoside triphosphate; Molybdopterin; Dihydroneopterin phosphate; Neopterin; 7,8-Dihydromethanopterin; 2,5-Diamino-6-(5'-triphosphoryl-3',4'-trihydroxy-2'-oxopentyl)-amino-4-oxopyrimidine; Biopterin; THF-L-glutamate; 4-Amino-4-deoxychorismate; 4a-Hydroxytetrahydrobiopterin; 7-Cyano-7-carbaguanine; 7-Aminomethyl-7-carbaguanine; Molybdoenzyme molybdenum cofactor; Precursor Z; Tetrahydrosarcinapterin; Adenylated molybdopterin; Guanylyl molybdenum cofactor; 6-Carboxy-5,6,7,8-tetrahydropterin; 7-Carboxy-7-carbaguanine; L-threo-Tetrahydrobiopterin; 4-(beta-D-Ribofuranosyl)aniline 5'-phosphate; N-[(7,8-Dihydropterin-6-yl)methyl]-4-(beta-D-ribofuranosyl)aniline 5'-phosphate; 7,8-Dihydroneopterin 2'-phosphate; 7,8-Dihydroneopterin 2',3'-cyclic phosphate; 5,6,7,8-Tetrahydromonapterin; 7,8-Dihydromonapterin; 7,8-Dihydroxanthopterin; 7,8-Dihydromonapterin 3'-triphosphate; 4-(beta-D-Ribofuranosyl)phenol 5'-phosphate; (8S)-3',8-Cyclo-7,8-dihydroguanosine 5'-triphosphate; Cytidylyl molybdenum cofactor; Thio-molybdenum cofactor; 6-(1'-Hydroxy-2'-oxopropyl)-tetrahydropterin

Modules complete in this genome:
* Tetrahydrobiopterin biosynthesis, GTP => BH4 (M00842)
* Molybdenum cofactor biosynthesis, GTP => molybdenum cofactor (M00880)

Network elements:
* Tyrosine biosynthesis (N00700): Phe+BH4 -- PAH -> Tyr+BH4OH
* Tetrahydrobiopterin biosynthesis, GTP to BH4 (N00702): GTP -- GCH1 >> PTS >> SPR -> BH4
* Tetrahydrobiopterin biosynthesis, BH4OH to BH4 (N00705): BH4OH -- PCBD1/2 >> QDPR -> BH4
* Molybdenum cofactor biosynthesis (N00890): GTP -- MOCS1 -> cPMP -- MOCS2 >> GPHN -> Moco -- MOCOS -> Moco(sulfide)

Drugs:
* Methotrexate (JP19/USP/INN); Methotrexate sodium; Pemetrexed disodium (USAN); Edatrexate (USAN/INN); Piritrexim isethionate (USAN); Pralatrexate (JAN/USAN/INN); Talotrexin ammonium (USAN); Trimetrexate (USAN/INN); Trimetrexate glucuronate (USAN); Pemetrexed sodium hydrate (JAN); Pemetrexed (INN); Asfotase alfa (USAN/INN); Pemetrexed sodium hemipentahydrate (JAN); Pegvaliase (INN); Pemetrexed tromethamine (USAN); Fosdenopterin (USAN); Fosdenopterin hydrobromide (USAN); Ilofotase alfa (USAN/INN); Efzimfotase alfa (USAN/INN); Pemetrexed dipotassium heptahydrate

Related pathways:
* Purine metabolism; Phenylalanine, tyrosine and tryptophan biosynthesis; One carbon pool by folate

References:
* Nishizuka Y et al. [Cellular Functions and Metabolic Maps] (In Japanese) Tokyo Kagaku Dojin (1997)
* Schwarz G et al. Molybdenum cofactors, enzymes and pathways. Nature 460:839-47 (2009) doi:10.1038/nature08302
* Hanzelmann P and Schindelin H. Binding of 5'-GTP to the C-terminal FeS cluster of the radical S-adenosylmethionine enzyme MoaA provides insights into its mechanism. Proc Natl Acad Sci U S A 103:6829-34 (2006) doi:10.1073/pnas.0510711103
* Daniels JN et al. Crystal structure of a molybdopterin synthase-precursor Z complex: insight into its sulfur transfer mechanism and its role in molybdenum cofactor deficiency. Biochemistry 47:615-26 (2008) doi:10.1021/bi701734g
* Wuebbens MM and Rajagopalan KV. Mechanistic and mutational studies of Escherichia coli molybdopterin synthase clarify the final step of molybdopterin biosynthesis. J Biol Chem 278:14523-32 (2003) doi:10.1074/jbc.M300453200
* Werner ER et al. Tetrahydrobiopterin: biochemistry and pathophysiology. Biochem J 438:397-414 (2011) doi:10.1042/BJ20110293
* Iino T et al. Tetrahydrobiopterin is synthesized from 6-pyruvoyl-tetrahydropterin by the human aldo-keto reductase AKR1 family members. Arch Biochem Biophys 416:180-7 (2003) doi:10.1016/S0003-9861(03)00295-9
* Park YS et al. Human carbonyl and aldose reductases: new catalytic functions in tetrahydrobiopterin biosynthesis. Biochem Biophys Res Commun 175:738-44 (1991) PMID:1902669
